Pathway figure: Isoprenoid biosynthesis in tomato
Paper: A single nucleotide substitution in the SlMCT gene contributes to great morphological alternations in tomato. Mengyi Yu, et al. Mol Hortic. 2025;5(NA). PMC12315435, F5
Possible Homo sapiens genes, matched automatically to the figure's text: CTSL, NLN, SERPINA3, SLC16A1, MCAT, MCPH1, HMGA1, CXCL9, CMPK1, MVK, GNB1, PAFAH1B1, YWHAE, SF3B1, TET2, ASXL1, MVP, MMVP1, PMVK, KLHL27, GATA3, FDPS, GGPS1, MSX2, PPP4R3B, SLC26A4, PTGDS, MC3R, GPS1

Caption: Schematic representation of isoprenoid biosynthesis in tomato. Solid lines with arrow present the direction of signal transduction pathways, including MEP, MVA, and carotenoid biosynthesis pathways. MEP pathway occurring in plastid is indicated by green box, while the blank space outside the green box presents cytosol with MVA pathway occurring. Heatmap shows the expression pattern of genes related to isoprenoid biosynthesis from RNA-seq data at 0, 45, and 55 DPA fruit developmental stage in OH 88119 and yfm. Histogram shows the content of metabolites involved in isoprenoid biosynthesis detected by metabolome at 55 DPA fruit developmental stage and carotenoid-targeted metabolome at 60 DPA in OH 88119 and yfm, respectively. Error bars represent mean values ± SD (n = 3). Significance analysis is analyzed by student’s t-test (**, P < 0.01, ns, no significance)
